Pou2f1: innate immunity interactions
Curated in InnateDB. Organism: Mus musculus.

- Pou2f1 physically associates with Cr2 promoter (physical association; Cr2 DNA). chromatin immunoprecipitation assay, b cell, spleen, PMID 17140663; chromatin immunoprecipitation assay, splenocyte, spleen, PMID 17513763
- Pou2f1 physically associates with Fcer2a promoter (physical association; Fcer2a DNA). chromatin immunoprecipitation assay, b cell, spleen, PMID 17140663